One subsystem of Bordbar2011_TissueSpecific-Myocyte_MetablicNetwork (BioModels MODEL1111070002), a genome-scale metabolic model of Homo sapiens: 5 reactions.

reaction | equation | compartment | EC | gene rule | PMID
muscle contraction, myocyte cytosol | Myosin-Actin-ADP-Pi -> Myosin-Actin-ADP + Phosphate | cytoplasm | - | - | -
muscle contraction, myocyte cytosol | Myosin-Actin-ADP -> ADP + Myosin-Actin | cytoplasm | - | - | -
mysosin ATP binding, myocyte cytosol | ATP + Myosin-Actin -> Actin + Myosin-ATP | cytoplasm | - | - | -
myosin-ADP-Pi attachment, myocyte cytosol | Actin + Myosin-ADP-Pi -> Myosin-Actin-ADP-Pi | cytoplasm | - | - | -
myosin-ATP hydrolysis, myocyte cytosol | H2O + Myosin-ATP -> H+ + Myosin-ADP-Pi | cytoplasm | - | - | -

Subsystem: Contraction